Regulon: NtrC regulon
Species: Teredinibacter turnerae T7901
Database: RegPrecise 3
Biological process: Nitrogen assimilation
Effector: Phosphorylated NtrB, signal histidine kinase
Regulator family: Fis
Regulator locus tag: TERTU_4424
Regulog: NtrC - Oceanospirillales/Alteromonadales
Regulator type: Transcription factor
Regulation mode: activator (repressor)
Size: 18 genes in 5 operons
Method: comparative genomics reconstruction; positions are relative to the first gene's start codon

Regulated operons:
- PF09694-glnK-amtB. Site: TGCACTCATATTGTGCT at -186 (score 4.6). Genes: PF09694 (TERTU_4186): Conserved hypothetical protein, nitrogen assimilation associated; glnK (TERTU_4185): Nitrogen regulatory protein P-II; amtB (TERTU_4184): Ammonium transporter.
- glnA. Sites: GGCGCCACACTGGTGCA at -263 (score 4.3); CGCACCACTATGGCGCG at -234 (score 5.1). Genes: glnA (TERTU_4421): Glutamine synthetase type I (EC 6.3.1.2).
- ntrB-ntrC. Site: AGCACCATTACAGCGCA at -344 (score 4.8). Genes: ntrB (TERTU_4423): Nitrogen regulation protein NR(II) (EC 2.7.3.-); ntrC (TERTU_4424): Nitrogen regulation protein NR(I), Fis family.
- urtA-urtB-urtC-urtD-urtE. Site: GGCACCTTAATGGTGCC at -215 (score 4.6). Genes: urtA (TERTU_4200): Urea ABC transporter, substrate-binding component; urtB (TERTU_4199): Urea ABC transporter, permease component 1; urtC (TERTU_4198): Urea ABC transporter, permease component 2; urtD (TERTU_4197): Urea ABC transporter, ATP-binding component 1; urtE (TERTU_4196): Urea ABC transporter, ATP-binding component 2.
- ureD-ureA-ureB-ureC-ureE-ureF-ureG. Site: TGCGTTAATATGGTGCA at -29 (score 4.9). Genes: ureD (TERTU_4209): Urease accessory protein, UreD; ureA (TERTU_4208): Urease, gamma subunit (EC 3.5.1.5); ureB (TERTU_4207): Urease, beta subunit (EC 3.5.1.5); ureC (TERTU_4206): Urease, alpha subunit (EC 3.5.1.5); ureE (TERTU_4205): Urease accessory protein, UreE; ureF (TERTU_4204): Urease accessory protein, UreF; ureG (TERTU_4203): Urease accessory protein, UreG.
